inositol diphosphates biosynthesis
Source: HumanCyc, through Pathway Commons. Organism: Homo sapiens.
Pathway Commons derived these pairs by rule from the database's reactions. Any PMIDs belong to those reactions, and may not test the pair.

Relations between its molecules:
IP6K1 catalyses a step that precedes the step catalysed by IP6K2 [PMID 10827188, 11502751, 17412958, 18355727, 18981179]; IP6K3 [PMID 11502751, 17412958, 18355727, 18981179]; PPIP5K1, PPIP5K2 [PMID 10574768, 10827188, 11502751, 17412958, 17690096, 17702752 and 2 more].
IP6K2 catalyses a step that precedes the step catalysed by IP6K1 [PMID 10827188, 11502751, 17412958, 18355727, 18981179]; IP6K3 [PMID 18981179]; PPIP5K1, PPIP5K2 [PMID 10574768, 10827188, 18981179].
IP6K3 catalyses a step that precedes the step catalysed by IP6K1 [PMID 11502751, 17412958, 18355727, 18981179]; IP6K2 [PMID 18981179]; PPIP5K1, PPIP5K2 [PMID 11502751, 17412958, 17690096, 17702752, 18355727, 18981179].
IPMK catalyses a step that precedes the step catalysed by IP6K1, IP6K2 [PMID 10827188, 11502751, 12027805, 12223481, 16293229, 18355727]; IP6K3 [PMID 11502751, 12223481, 16293229]; IPPK [PMID 12027805, 12084730, 12223481, 16293229, 17702752, 17705785]; PPIP5K1, PPIP5K2 [PMID 12223481, 16293229].
IPPK catalyses a step that precedes the step catalysed by IP6K1 [PMID 10574768, 10827188, 11502751, 12084730, 17412958, 17702752 and 3 more]; IP6K2 [PMID 10574768, 10827188, 11502751, 12084730, 17412958, 17702752 and 2 more]; IP6K3 [PMID 11502751, 12084730, 17412958, 17702752, 17705785, 18355727 and 1 more]; PPIP5K1, PPIP5K2 [PMID 12084730, 17412958, 17690096, 17702752, 17705785, 18981179 and 1 more].
PPIP5K1 catalyses a step that precedes the step catalysed by IP6K1, IP6K3 [PMID 11502751, 17412958, 17690096, 17702752, 18981179, 22119861]; IP6K2, PPIP5K2 [PMID 18981179].
PPIP5K2 catalyses a step that precedes the step catalysed by IP6K1, IP6K3 [PMID 11502751, 17412958, 17690096, 17702752, 18981179, 22119861]; IP6K2, PPIP5K1 [PMID 18981179].
1D-myo-inositol 3-diphosphate 1,2,4,5,6-pentakisphosphate is consumed under control of IP6K1, IP6K2, IP6K3 [PMID 18981179]; PPIP5K1, PPIP5K2.
myo-inositol 1,3,4,5,6-pentakisphosphate is consumed under control of IP6K1, IP6K2 [PMID 10827188]; IP6K3 [PMID 11502751]; IPMK [PMID 11226235]; IPPK [PMID 12084730]; PPIP5K1, PPIP5K2.
myo-inositol hexakisphosphate(12-) is consumed under control of IP6K1 [PMID 10574768, 10827188, 11502751, 17412958, 18355727, 18981179]; IP6K2 [PMID 10574768, 10827188, 11502751, 17412958, 18355727]; IP6K3 [PMID 11502751, 17412958, 18355727, 18981179]; PPIP5K1, PPIP5K2 [PMID 17412958, 17690096, 17702752, 18981179, 22119861].
5-diphospho-1D-myo-inositol pentakisphosphate(13-) is consumed under control of PPIP5K1, PPIP5K2 [PMID 17412958, 17690096, 17702752, 18981179].
1-diphospho-1D-myo-inositol 2,3,4,5,6-pentakisphosphate(13-) is consumed under control of IP6K1, IP6K2, IP6K3 [PMID 11502751, 17412958, 18981179]; PPIP5K1, PPIP5K2.
1D-myo-inositol 3-diphosphate 1,2,4,5,6-pentakisphosphate is used to produce 3,5-bis(diphospho)-1D-myo-inositol 1,2,4,6-tetrakisphosphate.
myo-inositol 1,3,4,5,6-pentakisphosphate is used to produce myo-inositol hexakisphosphate(12-).
myo-inositol hexakisphosphate(12-) is used to produce 1D-myo-inositol 3-diphosphate 1,2,4,5,6-pentakisphosphate; 5-diphospho-1D-myo-inositol pentakisphosphate(13-) [PMID 11502751, 17412958, 18355727, 18981179]; 1-diphospho-1D-myo-inositol 2,3,4,5,6-pentakisphosphate(13-) [PMID 17412958, 17690096, 17702752, 18981179, 22119861].
5-diphospho-1D-myo-inositol pentakisphosphate(13-) is used to produce 1,5-bis(diphospho)-1D-myo-inositol 2,3,4,6-tetrakisphosphate(14-), 3,5-bis(diphospho)-1D-myo-inositol 1,2,4,6-tetrakisphosphate.
1-diphospho-1D-myo-inositol 2,3,4,5,6-pentakisphosphate(13-) is used to produce 1,5-bis(diphospho)-1D-myo-inositol 2,3,4,6-tetrakisphosphate(14-).
IP6K1 controls production of 1-diphospho-1D-myo-inositol 2,3,4,5,6-pentakisphosphate(13-), 1D-myo-inositol 3-diphosphate 1,2,4,5,6-pentakisphosphate; 5-diphospho-1D-myo-inositol pentakisphosphate(13-) [PMID 10574768, 10827188, 11502751, 17412958, 18355727, 18981179]; 1,5-bis(diphospho)-1D-myo-inositol 2,3,4,6-tetrakisphosphate(14-), 3,5-bis(diphospho)-1D-myo-inositol 1,2,4,6-tetrakisphosphate [PMID 18981179].
IP6K2 controls production of 1-diphospho-1D-myo-inositol 2,3,4,5,6-pentakisphosphate(13-), 1D-myo-inositol 3-diphosphate 1,2,4,5,6-pentakisphosphate; 5-diphospho-1D-myo-inositol pentakisphosphate(13-) [PMID 10574768, 10827188, 11502751, 17412958, 18355727]; 1,5-bis(diphospho)-1D-myo-inositol 2,3,4,6-tetrakisphosphate(14-), 3,5-bis(diphospho)-1D-myo-inositol 1,2,4,6-tetrakisphosphate [PMID 18981179].
IP6K3 controls production of 1-diphospho-1D-myo-inositol 2,3,4,5,6-pentakisphosphate(13-), 1D-myo-inositol 3-diphosphate 1,2,4,5,6-pentakisphosphate; 5-diphospho-1D-myo-inositol pentakisphosphate(13-) [PMID 11502751, 17412958, 18355727, 18981179]; 1,5-bis(diphospho)-1D-myo-inositol 2,3,4,6-tetrakisphosphate(14-), 3,5-bis(diphospho)-1D-myo-inositol 1,2,4,6-tetrakisphosphate [PMID 18981179].
IPPK controls production of myo-inositol hexakisphosphate(12-) [PMID 12084730, 17702752, 17705785].
Each of PPIP5K1, PPIP5K2 controls production of 1,5-bis(diphospho)-1D-myo-inositol 2,3,4,6-tetrakisphosphate(14-), 1D-myo-inositol 3-diphosphate 1,2,4,5,6-pentakisphosphate, 3,5-bis(diphospho)-1D-myo-inositol 1,2,4,6-tetrakisphosphate [PMID 18981179]; 5-diphospho-1D-myo-inositol pentakisphosphate(13-); 1-diphospho-1D-myo-inositol 2,3,4,5,6-pentakisphosphate(13-) [PMID 17412958, 17690096, 17702752, 18981179, 22119861].

Genes (7): IP6K1, IP6K2, IP6K3, IPMK, IPPK, PPIP5K1, PPIP5K2
Small molecules (7): 1,5-bis(diphospho)-1D-myo-inositol 2,3,4,6-tetrakisphosphate(14-); 1-diphospho-1D-myo-inositol 2,3,4,5,6-pentakisphosphate(13-); 1D-myo-inositol 3-diphosphate 1,2,4,5,6-pentakisphosphate; 3,5-bis(diphospho)-1D-myo-inositol 1,2,4,6-tetrakisphosphate; 5-diphospho-1D-myo-inositol pentakisphosphate(13-); myo-inositol 1,3,4,5,6-pentakisphosphate; myo-inositol hexakisphosphate(12-)